OR2M7: pathway-derived functional interactions
Reactome functional interaction network. Organism: Homo sapiens.

OR2M7 is acted on by [activation] REEP1.
OR2M7 is functionally linked, without direction, to [same complex, shared input] GNAL, GNB1, GNG13, RTP1, RTP2.